crp2 (ZFIN:ZDB-GENE-030131-5826)
GO-CAM causal activity model. Organism: Danio rerio.

Annotated activities:
- crp2 acts causally upstream of or within response to bacterium [PMID 16630661]